Curated chemical-gene interactions, Comparative Toxicogenomics Database
Organism: Mus musculus

Interactions in context:
- the compound inhibits the reaction [Zinc promotes the reaction [OPRM1 protein binds to PRKCG protein binds to RAF1 protein]] (PMID 21235400)

Compound: calphostin complex (MeSH C061465)
